Pathway figure: Combined metabolomics–transcriptomics identification of pathways affected by MPP+
Paper: Transcriptional and metabolic adaptation of human neurons to the mitochondrial toxicant MPP+. A K Krug, et al. Cell Death Dis. 2014 May;5(5):e1222. PMC4047858, F7
Possible Homo sapiens genes, matched automatically to the figure's text: ROS1, PHGDH, PSAT1, PSPH, CBS, CTH, SHMT2, DHFR, TYMS, MTHFD2
Possible Mus musculus genes, matched automatically to the figure's text: Ros1, Phgdh, Psat1, Psph, Cbs, Cth, Shmt2, Dhfr, Tyms, Mthfd2

Caption: Combined metabolomics–transcriptomics identification of pathways affected by MPP+. Transcriptomics and metabolomics data of the 24 h treatment sample with 5 μM MPP+ were used for pathway mapping. Enzymes (corresponding mRNA) and metabolites that were upregulated are displayed in red. Blue font indicates decreased levels. ATF4 targets are encircled in orange (SLC7A11 has been identified by RNAseq only, the other target genes were identified on both transcriptomics platforms). Underlying biological processes affected by the indicated changes are displayed in green. CBS, cystathionine-β-synthase; CTH, cystathionase; DHFR, dihydrofolatereductase; dTMP, deoxythymidine monophosphate; dUMP, deoxyuridine monophosphate; GSH, glutathione; MTHFD2, methylenetetrahydrofolate dehydrogenase; PHGDH, phosphoglycerate dehydrogenase; PSAT1, phosphoserine aminotransferase 1; PSPH, phosphoserine phosphatase; ROS, reactive oxygen species; SHMT2, serine hydroxymethyl-transferase; TYMS, thymidylate synthetase. M2 citric acid and M2 fumaric acid are downregulated mass isotopomers representing the relative downregulation of glucose oxidation in the tricarboxylic acid (TCA) cycle
